Chronic Inhibition of Mitochondrial Dihydrolipoamide Dehydrogenase (DLDH) as an Approach to Managing Diabetic Oxidative Stress
Chronic Inhibition of Mitochondrial Dihydrolipoamide Dehydrogenase (DLDH) as an Approach to Managing Diabetic Oxidative Stress. Xiaojuan Yang, et al. Antioxidants (Basel). 2019 Feb;8(2):32. PMC6406859, F1

Mitochondrial metabolic pathways involving dihydrolipomide dehydrogenase (DLDH), which include the pyruvate to acetyl-CoA pathway, the α-ketoglutarate to succinyl-CoA pathway, and the branched chain amino acids (leucine, isoleucine, and valine) to acyl-CoA pathway. The glycine cleavage pathway that also involves DLDH is not shown here. DLDH-involved complexes are indicated by dotted red arrows on the figure. BCAA: branched chain amino acids; NAD+: nicotinamide adenine dinucleotide; NADH: reduced form of NAD+; AAs: amino acids; α-KGDC: alpha ketoglutarate dehydrogenase complex; TCA: tricarboxylic acid; BCKA: branched chain keto acid; BCKACD: branched chain alpha keto acid dehydrogenase complex; PDC: pyruvate dehydrogenase complex.
